Embryonic cuticle establishment
Embryonic cuticle establishment. Steven Moussu, et al. Plant Signal Behav. 2013 Dec;8(12):e27491. PMC4091334, F1

Figure 1. Illustration of a potential mechanism for the observed role for an apoplastic diffusion barrier (the embryonic cuticle) in robust epidermal cell fate establishment during Arabidopsis embryogenesis. A signaling feedback loop within the embryo, implicating the receptor kinase ACR4, the hypothetical ACR4 ligand (L) and the transcription factors ATML1 and PDF2, is established during very early embryogenesis and is necessary for the maintenance of epidermal fate in the outer cell layer of the embryo. This maintenance depends upon levels of Ligand L which, in the absence of an apoplastic barrier, is free to move away from the embryo in the apoplast. At around the late globular stage in development, as the endosperm starts to cellularize, a second signaling pathway involving the receptor-like kinases GSO1 and GSO2 and the endosperm-specific subtilisin protease ALE1 (produced under the control of the bHLH transcription factor ZOU), mediates a reinforcement of the embryonic cuticle, effectively sealing off the embryo to permit maintenance of high levels of ligand L within the embryo and thus stabilize epidermal cell fate. Solid arrows represent positive regulation which can be either direct or indirect. ENDO CW = Endosperm Cell Wall, EMBR CW = Embryo Cell Wall.
